EC 4.2.1.87: octopamine dehydratase

Class: Lyases (EC 4.-.-.-) > Carbon-oxygen lyases (EC 4.2.-.-) > Hydro-lyases (EC 4.2.1.-)
Reaction catalysed:
- (R)-octopamine = (4-hydroxyphenyl)acetaldehyde + NH4(+)
Rhea reactions: (R)-octopamine = (4-hydroxyphenyl)acetaldehyde + NH4(+) (RHEA:18173)
Comments:
- The enzyme-catalyzed reaction is believed to be dehydration to an enamine, which is spontaneously hydrolyzed to an aldehyde and ammonia.
